MNXR100080: GD1beta (cho) exchange

Reaction: GD1beta (MNXM163394) [side 1] = GD1beta (MNXM163394) [side 2]
Mass and charge balanced. Transport between compartments.
Compounds:
- GD1beta (MNXM163394; keggG:G00132)

The same reaction in each source database:
- BiGG EX_gd1b2_cho_e (GD1beta (cho) exchange): GD1beta [model boundary] = GD1beta [extracellular]
- BiGG GD1B2te_cho (Gd1b2 hs transport): GD1beta [extracellular] = GD1beta [cytosol]
- BiGG GD1B2tg_cho (Gd1b2 hs intracellular transport): GD1beta [Golgi] = GD1beta [cytosol]
